MNXR118054: RXN-13373.c

Reaction: diphosphate (MNXM11) + (+)-Isoitalicene (MNXM97628) = (2E,6E)-farnesyl diphosphate (MNXM1363833)
Mass and charge balanced.
EC numbers: 4.2.3; 4.3.2.-

The same reaction in each source database:
- MetaCyc RXN-13373: (2E,6E)-farnesyl diphosphate => diphosphate + (+)-isoitalicene
- ModelSEED rxn23630 (RXN-13373.c): Farnesyldiphosphate = PPi + H+ + (+)-iso-italicene
